MNXR161972: Phospholipid: diacylglycerol acyltransferase (16:0/20:5(5Z,8Z,11Z,14Z,17Z)/16:0)

Reaction: 1,2-Diacyl-sn-glycerol(16:0/20:5(5Z,8Z,11Z,14Z,17Z)) (MNXM1091517) + 1,2-dihexadecanoyl-sn-glycero-3-phosphoethanolamine (MNXM32178) = Triacylglycerol (16:0/20:5(5Z,8Z,11Z,14Z,17Z)/16:0) (MNXM1094180) + 1-hexadecanoyl-sn-glycero-3-phosphoethanolamine (MNXM32511)
Not balanced or not checked.
Compounds:
- 1,2-Diacyl-sn-glycerol(16:0/20:5(5Z,8Z,11Z,14Z,17Z)) (MNXM1091517; biggM:12dgr160205n3)
- 1,2-dihexadecanoyl-sn-glycero-3-phosphoethanolamine (MNXM32178; chebi:73005), C37H74NO8P, charge 0, SMILES CCCCCCCCCCCCCCCC(=O)OC[C@H](COP(=O)([O-])OCC[NH3+])OC(=O)CCCCCCCCCCCCCCC
- Triacylglycerol (16:0/20:5(5Z,8Z,11Z,14Z,17Z)/16:0) (MNXM1094180; biggM:tag160205n3160)
- 1-hexadecanoyl-sn-glycero-3-phosphoethanolamine (MNXM32511; chebi:73004), C21H44NO7P, charge 0, SMILES CCCCCCCCCCCCCCCC(=O)OC[C@@H](O)COP(=O)([O-])OCC[NH3+]

The same reaction in each source database:
- BiGG PLDAGAT_PALM_EPA_PALM_PE_10_c (Phospholipid: diacylglycerol acyltransferase (16:0/20:5(5Z,8Z,11Z,14Z,17Z)/16:0)): 1-Acyl-sn-glycero-3-phosphoethanolamine (n-C16:0) + Triacylglycerol (16:0/20:5(5Z,8Z,11Z,14Z,17Z)/16:0) = Phosphatidylethanolamine (dihexadecanoyl, n-C16:0) + 1,2-Diacyl-sn-glycerol(16:0/20:5(5Z,8Z,11Z,14Z,17Z))
